Fgf16 (MGI:MGI:1931627)
GO-CAM causal activity model. Organism: Mus musculus.

Annotated activities:
- Fgf16 has fibroblast growth factor receptor binding [GO_REF:0000008]
- Fgf16 acts causally upstream of or within fibroblast growth factor receptor signaling pathway [GO_REF:0000008]
- Fgf16 acts causally upstream of or within positive regulation of brown fat cell proliferation [GO_REF:0000008]